Text mining of the figure suggests these Homo sapiens genes: IRF3, TBK1, TNF

Caption: Molecular mechanisms of cGAS–STING pathway activation. cGAS recognizes both endogenous and exogenous dsDNA in a length-dependent manner, further activate the cGAS–STING pathway. cGAS–STING activation can not only induce IFN production but also produce inflammatory cytokines, such as TNF-α, IL-1β, and IL-6 by activating the NF-κB signaling pathway, which further promotes the production of IFN. ATP: Adenosine triphosphate; CDNS: Cyclic dinucleotides‌; cGAS: Cyclic GMP-AMP synthase; cGAMP: Cyclic GMP-AMP; dsDNA: Double-stranded DNA; ER: Endoplasmic reticulum; IFN: Interferon; IL-6: Interleukin-6; IRF3: Interferon regulatory factor 3; IκB: Inhibitor of nuclear factor kappa B; IKK: Inhibitor of kappa B kinase; STING: Stimulator of interferon genes; TBK1: TANK-binding kinase 1; TNF: Tumor necrosis factor
Paper: cGAS–STING: From immunology and oncology view. Xiangxiang Liu, et al. Chin Med J (Engl). 2025 Nov 10;138(23). PMC12700745, F2
Pathway figure: Molecular mechanisms of cGAS–STING pathway activation
